Causal activity model. Organism: Danio rerio.

1. activity of tmem63a [mutant phenotype: PMID 41483808]
   is causally upstream of or within regulation of myelination [mutant phenotype: PMID 41483808]

Gene products: tmem63a

Model: Regulation of myelination enabled by tmem63a Drer